Reaction: alpha-D-galactose (MNXM1364486) + O2 (MNXM735438) = D-galacto-hexodialdose (MNXM1371755) + H2O2 (MNXM732620)
Mass and charge balanced.
Compounds:
- alpha-D-galactose (MNXM1364486; chebi:28061), C6H12O6, charge 0, SMILES OC[C@H]1O[C@H](O)[C@H](O)[C@@H](O)[C@H]1O
- O2 (MNXM735438; chebi:15379), O2, charge 0, SMILES O=O
- D-galacto-hexodialdose (MNXM1371755; chebi:16222), C6H10O6, charge 0, SMILES O=C[C@@H](O)[C@H](O)[C@H](O)[C@@H](O)C=O
- H2O2 (MNXM732620; chebi:16240), H2O2, charge 0, SMILES [H]OO[H]

The same reaction in each source database:
- ModelSEED: O2 + alpha-D-Galactose = H2O2 + D-galacto-Hexodialdose

Names: D-Galactose:oxygen 6-oxidoreductase; R01099; galactose oxidase
EC numbers: 1.1.3.9 (galactose oxidase)
Source identifiers: ModelSEED rxn15135
MetaNetX MNXR173157
